TCP1
Organism: Homo sapiens
Identifier: P17987
Protein name: T-complex protein 1 subunit alpha

Regulation collected from pathway and interaction resources:
MAP3K3 (Mitogen-activated protein kinase kinase kinase 3) acts on TCP1 [HINT, PhosphoPoint, SPIKE; PMID 14743216, 32707033, 17145710]
MAP3K1 (Mitogen-activated protein kinase kinase kinase 1) acts on TCP1 [PhosphoPoint, SPIKE; PMID 14743216, 17145710]
TBK1 (Serine/threonine-protein kinase TBK1) acts on TCP1 [PhosphoPoint, SPIKE; PMID 14743216, 17145710]
ATR (Serine/threonine-protein kinase ATR) acts on TCP1 [SPIKE; PMID 17478428]
Signalling regulators without a cited paper, each inhibits TCP1: EPHB2, MAPK1, MAPK8 [KEGG]
E2F4 (Transcription factor E2F4) regulates transcription of TCP1 [HTRIdb; PMID 17531812]
ZNF143 (Zinc finger protein 143) induces transcription of TCP1 [ExTRI, GEREDB, GOA, SIGNOR; PMID 10893243]
ZNF76 (Zinc finger protein 76) induces transcription of TCP1 [ExTRI, GEREDB, GOA, SIGNOR; PMID 10893243]
hsa-miR-34a* targets the mRNA of TCP1 [miRTarBase; PMID 33500737]
Binding partners, no direction known: CCT2 [HINT, IntAct; PMID 33836586, 33961781, 35271311, 35449234, 36493755, 37193829, 37852256, 38307855, 30021884]; CCT4 [HINT, IntAct; PMID 30955883, 31253771, 33836586, 35271311, 35449234, 36493755, 37193829, 37852256, 38307855, 30021884]; CCT5 [HINT, HPRD; PMID 30955883, 33836586, 33961781, 35271311, 35449234, 37193829, 37852256, 38307855, 9250675]; CCT7 [HINT, HPRD; PMID 30955883, 31253771, 33836586, 33961781, 35271311, 35449234, 36493755, 37193829, 37852256, 38307855, 9250675]; CCT8 [HINT, IntAct; PMID 30955883, 33836586, 35271311, 35449234, 36493755, 37193829, 37852256, 38307855, 30021884]; PDCL [HINT, HPRD; PMID 37852256, 12060742]

Intercellular roles and location: intracellular